Ankrah2021 - Genome scale metabolic model of Drosophila gut microbe Lactobacillus plantarum (BioModels MODEL2002040006): Vitamin B3 (niacin) biosynthesis
Organism: Lactiplantibacillus plantarum
9 reactions and 10 genes.

1. NAD kinase (NADK), EC 2.7.1.23
   ATP + NAD+ => ADP + H+ + NADP+  (cytoplasm)
   Genes: LpDm1_1454

2. NAD diphosphatase (NADDP), EC 3.6.1.9
   H2O + NAD+ => AMP + 2 H+ + Nicotinamide D-ribonucleotide  (cytoplasm)
   Genes: LpDm1_2546

3. Nicotinamide-nucleotide adenylyltransferase (NMNAT), EC 2.7.7.18
   ATP + H+ + Nicotinamide D-ribonucleotide => NAD+ + Diphosphate  (cytoplasm)
   Genes: LpDm1_1911

4. Nicotinamide-nucleotide amidase (NMNDA), EC 3.5.1.42
   H2O + Nicotinamide D-ribonucleotide => Ammonium + Nicotinate D-ribonucleotide  (cytoplasm)
   Genes: LpDm1_1424

5. Nicotinate-nucleotide adenylyltransferase (NNATr), EC 2.7.7.18
   ATP + H+ + Nicotinate D-ribonucleotide <=> Deamino-NAD+ + Diphosphate  (cytoplasm)
   Genes: LpDm1_1911

6. NAD synthase (nh3) (NADS1), EC 6.3.1.5
   ATP + Deamino-NAD+ + Ammonium => AMP + H+ + NAD+ + Diphosphate  (cytoplasm)
   Genes: LpDm1_0929

7. Nicotinamidase (NNAM), EC 3.5.1.19
   H2O + Nicotinamide => Nicotinate + Ammonium  (cytoplasm)
   Genes: LpDm1_1385

8. Nicotinic acid mononucleotide pyrophosphorylase (NAMNPP), EC 6.3.4.21
   ATP + H2O + Nicotinate + 5-Phospho-alpha-D-ribose 1-diphosphate => ADP + Nicotinate D-ribonucleotide + Phosphate + Diphosphate  (cytoplasm)
   Genes: LpDm1_0573 or LpDm1_0930

9. NRNMRH, EC 3.2.2.1
   H+ + Nicotinamide + D-Ribose => H2O + N-Ribosylnicotinamide  (cytoplasm)
   Genes: LpDm1_0004 or LpDm1_1437

Genes: LpDm1_0573, LpDm1_0930, LpDm1_1911, LpDm1_0929, LpDm1_1454, LpDm1_2546, LpDm1_1385, LpDm1_1424, LpDm1_0004, LpDm1_1437